Impaired BRCA2 translocation to the nucleus

Organism: Homo sapiens
Source: Reactome R-HSA-9709275

This pathway describes truncating mutations in BRCA2 that result in mutant proteins lacking nuclear localization signals (NLSs) in the C-terminal domain. These truncated BRCA2 proteins mainly localize to the cytosol, impairing the ability of BRCA2 mutants to participate in homologous recombination repair (HRR) in the nucleus. Truncating mutations are the most frequent BRCA2 mutations detected in cancer (Spain et al. 1999, Yano et al. 2000, Ma et al. 2017).
PMID: 28058502, 10570174

Part of: Defective homologous recombination repair (HRR) due to BRCA2 loss of function

Steps:

Reaction 1: Defective BRCA2 does not translocate to the nucleus
Failed reaction: it does not take place, and no products form. Normal inputs: BRCA2 mutants (NLS):SEM1
Location: cytosol
Truncating mutations are the most frequent mutations seen in BRCA2. The two functional nuclear localization signals (NLSs) in BRCA2 localize to the final 156 amino acids in BRCA2. NLS1 maps to amino acids 3263-3269, while NLS2 maps to residues 3381-3385. Both NLSs are functional, but only NLS1 is essential for BRCA2 translocation to the nucleus (Spain et al. 1999, Yano et al. 2000). A common cancer mutant BRCA2 F2058Lfs*12 (c.6174delT) is cytoplasmic, as well as the BRCA2 K3263* mutant generated by directed mutagenesis (Spain et al. 1999). BRCA2 polymorphisms that result in prematurely truncated proteins with intact NLS1, BRCA2 K3326* and BRCA2 E3342*, are not associated with cancer and the two truncated proteins are properly localized (Spain et al. 1999). As BRCA2 F2058Lfs*12 (c.6174delT) lacks the SEM1 (DSS1) binding region, which lies between amino acids 2457 2800 of BRCA2, it is annotated in the context of loss of SEM1 binding function (binding to SEM1 promotes nuclear localization of BRCA2). BRCA2 frameshift mutant BRCA2 D2983Ffs*34, detected in familial breast cancer, was shown to be almost exclusively cytosolic, as expected (Ma et al. 2017).
BRCA2 nonsense mutants, frameshift insertion mutants, and frameshift deletion mutants listed below have not been functionally studied but are annotated as candidate nuclear translocation defective mutants based on the fact that they lack at least the final 156 amino acids in their C-terminus (that is, the truncation occurs before the amino acid residue 3263, which is the first amino acid in NLS1). Based on the standards and guidelines for the interpretation of sequence variants issued by the American College of Medical Genetics and Genomics and the Association for Molecular Pathology (Richards et al. 2015), these mutants satisfy the criterion PM1 for the moderate evidence of pathogenicity (mutations located in a mutational hotspot and/or critical and well-established functional domain without benign variation). Truncating mutations that occur N-terminally to the BRCA2 region involved in binding to SEM1 (DSS1) (amino acid residues 2457-2800 of BRCA2), which precedes nuclear transport, are annotated in the context of the loss of SEM1 binding function.
The following BRCA2 nonsense mutants that contain the SEM1-binding region lack the NLS:
BRCA2 E2474*
BRCA2 E2476*
BRCA2 R2520*
BRCA2 K2555*
BRCA2 K2570*
BRCA2 E2571*
BRCA2 W2586*
BRCA2 G2593*
BRCA2 E2599*
BRCA2 R2625*
BRCA2 S2695*
BRCA2 L2696*
BRCA2 Q2731*
BRCA2 Q2749*
BRCA2 Q2823*
BRCA2 S2835*
BRCA2 G2837*
BRCA2 E2863*
BRCA2 Q2870*
BRCA2 E2872*
BRCA2 Y2884*
BRCA2 E2906*
BRCA2 L2926*
BRCA2 E2956*
BRCA2 E2959*
BRCA2 W2970*
BRCA2 Y2977*
BRCA2 S2978*
BRCA2 S2994*
BRCA2 Y2997*
BRCA2 Y3006*
BRCA2 K3015*
BRCA2 Q3026*
BRCA2 K3032*
BRCA2 Q3036*
BRCA2 E3053*
BRCA2 Q3066*
BRCA2 E3071*
BRCA2 E3111*
BRCA2 R3128*
BRCA2 S3231*
BRCA2 S3245*
The following BRCA2 frameshift insertion mutants that contain the SEM1-binding region lack the NLS:
BRCA2 R2502Lfs*24
BRCA2 T2515Nfs*24
BRCA2 T2517Hfs*22
BRCA2 I2675Dfs*6
BRCA2 R2787Lfs*35
BRCA2 E2847*
BRCA2 E2981Rfs*37
BRCA2 T3033Nfs*11
BRCA2 T3085Nfs*26
BRCA2 S3144Ffs*6
BRCA2 F3159Ifs*9
The following BRCA2 frameshift deletion mutants that contain the SEM1-binding region lack the NLS:
BRCA2 N2553Tfs*95
BRCA2 N2556Mfs*92
BRCA2 P2608Qfs*40
BRCA2 R2645Nfs*3
BRCA2 K2674Rfs*2
BRCA2 T2685Hfs*9
BRCA2 S2697Kfs*31
BRCA2 V2716Wfs*17
BRCA2 L2745Qfs*31
BRCA2 G2760Pfs*13
BRCA2 T2766Nfs*11
BRCA2 P2767Lfs*10
BRCA2 V2969Cfs*7
BRCA2 E2981Kfs*7
BRCA2 T3033Lfs*29
BRCA2 C3069Lfs*5
BRCA2 T3085Qfs*19
BRCA2 P3089Lfs*15
BRCA2 N3164Ifs*53
BRCA2 L3172Afs*44
BRCA2 C3198Yfs*23
BRCA2 R3237Gfs*12
BRCA2 E3256Rfs*19
BRCA2 K3263Rfs*12
Where:
  BRCA2 mutants (NLS):SEM1 = complex of BRCA2 mutants (NLS), SEM1
  BRCA2 mutants (NLS) = any of BRCA2 D2983Ffs*34, BRCA2 E2474*, BRCA2 E2476*, BRCA2 E2571*, BRCA2 E2599*, BRCA2 E2863*, BRCA2 E2872*, BRCA2 E2906*, BRCA2 E2956*, BRCA2 E2959*, BRCA2 E3053*, BRCA2 E3071*, BRCA2 E3111*, BRCA2 G2593*, BRCA2 G2837*, BRCA2 K2555*, BRCA2 K2570*, BRCA2 K3015*, BRCA2 K3032*, BRCA2 L2696*, BRCA2 L2926*, BRCA2 Q2731*, BRCA2 Q2749*, BRCA2 Q2823*, BRCA2 Q2870*, BRCA2 Q3026*, BRCA2 Q3036*, BRCA2 Q3066*, BRCA2 R2520*, BRCA2 R2625*, BRCA2 R3128*, BRCA2 S2695*, BRCA2 S2835*, BRCA2 S2978*, BRCA2 S2994*, BRCA2 S3231*, BRCA2 S3245*, BRCA2 W2586*, BRCA2 W2970*, BRCA2 Y2884*, BRCA2 Y2977*, BRCA2 Y2997*, BRCA2 Y3006*, BRCA2 E2847*, BRCA2 C3069Lfs*5, BRCA2 C3198Yfs*23, BRCA2 E2981Kfs*7, BRCA2 E2981Rfs*37, BRCA2 E3256Rfs*19, BRCA2 F3159Ifs*9, BRCA2 G2760Pfs*13, BRCA2 I2675Dfs*6, BRCA2 K2674Rfs*2, BRCA2 K3263Rfs*12, BRCA2 L2745Qfs*31, BRCA2 L3172Afs*44, BRCA2 N2553Tfs*95, BRCA2 N2556Mfs*92, BRCA2 N3164Ifs*53, BRCA2 P2608Qfs*40, BRCA2 P2767Lfs*10, BRCA2 P3089Lfs*15, BRCA2 R2502Lfs*24, BRCA2 R2645Nfs*3, BRCA2 R2787Lfs*35, BRCA2 R3237Gfs*12, BRCA2 S2697Kfs*31, BRCA2 S3144Ffs*6, BRCA2 T2515Nfs*24, BRCA2 T2517Hfs*22, BRCA2 T2685Hfs*9, BRCA2 T2766Nfs*11, BRCA2 T3033Lfs*29, BRCA2 T3033Nfs*11, BRCA2 T3085Nfs*26, BRCA2 T3085Qfs*19, BRCA2 V2716Wfs*17, BRCA2 V2969Cfs*7
  BRCA2 D2983Ffs*34: with Replacement of residues 2983 to 3015 by FSYTEYLASIIRFIFSVNRRKEIQNLSSCNFKI
  BRCA2 C3069Lfs*5: with Replacement of residues 3069 to 3072 by LRWT
  BRCA2 C3198Yfs*23: with Replacement of residues 3198 to 3219 by YFRAVHCSNHSWYRKQASDVFS
  BRCA2 E2981Kfs*7: with Replacement of residues 2981 to 2986 by KKIQLY
  BRCA2 E2981Rfs*37: with Replacement of residues 2981 to 3016 by RKRFSYTEYLASIIRFIFSVNRRKEIQNLSSCNFKI
  BRCA2 E3256Rfs*19: with Replacement of residues 3256 to 3273 by RKRLMTKRTAKREEPWIS
  BRCA2 F3159Ifs*9: with Replacement of residues 3159 to 3166 by IQQNEKYC
  BRCA2 G2760Pfs*13: with Replacement of residues 2760 to 2771 by PVHLLKPQNLLC
  BRCA2 I2675Dfs*6: with Replacement of residues 2675 to 2679 by DNGKG
  BRCA2 K2674Rfs*2: with Replacement of residues 2674 to 2674 by R
  BRCA2 K3263Rfs*12: with Replacement of residues 3263 to 3273 by RTAKREEPWIS
  BRCA2 L2745Qfs*31: with Replacement of residues 2745 to 2774 by QLVRRLFFMEQNWWALLMPVHLLKPQNLLC
  BRCA2 L3172Afs*44: with Replacement of residues 3172 to 3214 by AMKQKTSLCIYCMQMIPSGPPQLKTVLQGRTLLKSFLVQETSF
  BRCA2 N2553Tfs*95: with Replacement of residues 2553 to 2646 by TAKMQSLFSFTLKIILVRKVYGLEKEYSWLMVDGSYPPMMERLEKKNFIGLCVTLQVWIQSLFLEFGFIITIDGSYGNWQLWNVPFLRNLLIDA
  BRCA2 N2556Mfs*92: with Replacement of residues 2556 to 2646 by MQSLFSFTLKIILVRKVYGLEKEYSWLMVDGSYPPMMERLEKKNFIGLCVTLQVWIQSLFLEFGFIITIDGSYGNWQLWNVPFLRNLLIDA
  BRCA2 N3164Ifs*53: with Replacement of residues 3164 to 3215 by ILLRILTYFAMKQKTSLCIYCMQMIPSGPPQLKTVLQGRTLLKSFLVQETSF
  BRCA2 P2608Qfs*40: with Replacement of residues 2608 to 2646 by QVWIQSLFLEFGFIITIDGSYGNWQLWNVPFLRNLLIDA
  BRCA2 P2767Lfs*10: with Replacement of residues 2767 to 2775 by LLKPQNLLC
  BRCA2 P3089Lfs*15: with Replacement of residues 3089 to 3102 by LSSICQTNVTIYWQ
  BRCA2 R2502Lfs*24: with Replacement of residues 2502 to 2524 by LVASFHSQAVCILQKHPLCLESL
  BRCA2 R2645Nfs*3: with Replacement of residues 2645 to 2646 by NA
  BRCA2 R2787Lfs*35: with Replacement of residues 2787 to 2820 by LAGIPNLDSFLTLDLFLCPYHRFSVMEEMLVVLM
  BRCA2 R3237Gfs*12: with Replacement of residues 3237 to 3247 by GSLFPHLSQPR
  BRCA2 S2697Kfs*31: with Replacement of residues 2697 to 2726 by KLLAIKLVVQIPKKWPLLNLQMGGMLLRPS
  BRCA2 S3144Ffs*6: with Replacement of residues 3144 to 3148 by FCVFC
  BRCA2 T2515Nfs*24: with Replacement of residues 2515 to 2537 by NIHSASNLSESSSRRPSSLCVFS
  BRCA2 T2517Hfs*22: with Replacement of residues 2517 to 2537 by HSASNLSESSSRRPSSLCVFS
  BRCA2 T2685Hfs*9: with Replacement of residues 2685 to 2692 by HLFSVFLT
  BRCA2 T2766Nfs*11: with Replacement of residues 2766 to 2775 by NLLKPQNLLC
  BRCA2 T3033Lfs*29: with Replacement of residues 3033 to 3060 by LSINNYRFQMKFYFRFTSHGSPFTSANF
  BRCA2 T3033Nfs*11: with Replacement of residues 3033 to 3042 by NSVSTTTGFR
  BRCA2 T3085Nfs*26: with Replacement of residues 3085 to 3109 by NRTCPFRLFVRRMLQFTGNKVLDRP
  BRCA2 T3085Qfs*19: with Replacement of residues 3085 to 3102 by QDLPLSSICQTNVTIYWQ
  BRCA2 V2716Wfs*17: with Replacement of residues 2716 to 2731 by WPLLNLQMGGMLLRPS
  BRCA2 V2969Cfs*7: with Replacement of residues 2969 to 2974 by CGSCVL
PMID: 28058502, 10570174, 10733923, 25741868

Members (2): BRCA2, SEM1